Organism: Homo sapiens

Complexes listed under this subunit:
1. GTF2H1, [this subunit] [PDB; PDB:7dti]

Subunit: POLR2F